Pathway figure: Cell-line subtypes have unique SuperPathway network features
Paper: Subtype and pathway specific responses to anticancer compounds in breast cancer. Laura M. Heiser, et al. Proc Natl Acad Sci U S A. 2012 Feb 21;109(8):2724-2729. PMC3286973, F2
Automatic matches of the figure's words to Homo sapiens gene names (unchecked): CAPN2, POLR3D, EIF4A1, RUNX2, BCAT1, ZFP36, TP53, MTA1, E2F3, MAX, MYC, DDX18, SMAD3, MSH2, MAP2K1, SKP2, CDK4, FOXM1, MAPK9, CAMK4, SHH, PISD, RANBP3, FOXA2, SOD1, CTNNB1, APOB, GCG, TFF1, XBP1, VCAN, VTN, CCND2, KLK3

Caption: Cell-line subtypes have unique SuperPathway network features. In all panels, each node represents a pathway “concept” corresponding to a protein (circle), a multimeric complex (hexagon), or an abstract cellular process (square). Node sizes are drawn in proportion to the DA score; larger nodes correspond to concepts more correlated with a particular subtype than with all other subtypes. Color indicates whether the concept is correlated positively (red) or negatively (blue) with the subtype of interest. Lines represent interactions, including protein–protein interactions (dashed lines) and transcriptional interactions (solid lines). Interactions are included if they connect concepts whose absolute level of DA is higher than the mean absolute level. Labels on some nodes are omitted for clarity. (A) An ERK1/2 subnet preferentially activated in basal breast cancer cell lines. (B) A MYC/MAX network activated in claudin-low cell lines. (C) A FOXA1/FOXA2 network up-regulated in the luminal subtype. (D) A CTNNB1 subnet down-regulated in the ERBB2AMP subtype. APOB, apolipoprotein B [including Ag(x) antigen]; BCAT1, branched chain amino-acid transaminase 1, cytosolic; BDH1, 3-hydroxybutyrate dehydrogenase, type 1; BIRC5, baculoviral IAP repeat containing 5; CAMK4, calcium/calmodulin-dependent protein kinase IV; CAPN2, calpain 2, (m/II) large subunit; CCND2, cyclin D2; CDCA7, cell division cycle associated 7; DDX18, DEAD (Asp-Glu-Ala-Asp) box polypeptide 18; DLK1, delta-like 1 homolog (Drosophila); DUSP1, dual specificity phosphatase 1; DUSP6, dual specificity phosphatase 6; E2F3, E2F transcription factor 3; EIF4A1, eukaryotic translation initiation factor 4A1; ERK1-2, mitogen-activated protein kinase 3-1; GCG, glucagon; JUN, jun proto-oncogene; KLK3, kallikrein-related peptidase 3; LEF1, lymphoid enhancer-binding factor 1; MAP2K1, mitogen-activated protein kinase kinase 1; MAPK9, mitogen-activated protein kinase 9; MSH2, mutS homolog 2, colon cancer, nonpolyposis type 1 (E. coli); MSK1-2, ribosomal protein S6 kinase, 90kDa, polypeptide 5; MTA1, metastasis associated 1; PISD, phosphatidylserine decarboxylase; PITX2, paired-like homeodomain 2; POLR3D, polymerase (RNA) III (DNA directed) polypeptide D, 44kDa; PTGS2, prostaglandin-endoperoxide synthase 2 (prostaglandin G/H synthase and cyclooxygenase); RANBP3, RAN binding protein 3; RUNX2, runt-related transcription factor 2; SCGB1A1, secretoglobin, family 1A, member 1 (uteroglobin); SKP2, S-phase kinase-associated protein 2 (p45); SMAD3, SMAD family member 3; SOD1, superoxide dismutase 1, soluble; SSH, slingshot homolog; TCF1E, HNF homeobox A; TCF4E, transcription factor 4; TFF1, trefoil factor 1; TP53, tumor protein p53; VCAN, versican; VTN, vitronectin; XBP1, X-box binding protein 1; ZFP36, zinc finger protein 36, C3H type, homolog (mouse).
